Reaction: sphing-4-enine 1-phosphate (MNXM1104091) = (2E)-hexadecenal (MNXM1371120) + phosphoethanolamine (MNXM187)
Mass and charge balanced.
Compounds:
- sphing-4-enine 1-phosphate (MNXM1104091; chebi:60119), C18H37NO5P, charge -1, SMILES CCCCCCCCCCCCC/C=C/[C@@H](O)[C@@H]([NH3+])COP(=O)([O-])[O-]
- (2E)-hexadecenal (MNXM1371120; chebi:17585), C16H30O, charge 0, SMILES CCCCCCCCCCCCC/C=C/C=O
- phosphoethanolamine (MNXM187; chebi:58190), C2H7NO4P, charge -1, SMILES [NH3+]CCOP(=O)([O-])[O-]

The same reaction in each source database:
- KEGG: Sphingosine 1-phosphate <=> Ethanolamine phosphate + Hexadecenal
- MetaCyc: sphingosine 1-phosphate => (2E)-hexadecenal + O-phosphoethanolamine
- Rhea: sphing-4-enine 1-phosphate = (2E)-hexadecenal + phosphoethanolamine
- ModelSEED: Sphingosine 1-phosphate = Phosphoethanolamine + 2-trans-Hexadecenal
- VMH: sphingosine 1-phosphate(1-) => O-phosphonatoethanaminium(1-) + Hexadecenal

Names: sphingosine-1-phosphate palmitaldehyde-lyase (phosphoethanolamine-forming); sphingosine-1-phosphate palmitaldehyde-lyase; rxn900_r; sphinganine-1-phosphate aldolase
EC numbers: 4.1.2.-; 4.1.2.27 (sphinganine-1-phosphate aldolase); 4.3.2
Source identifiers: KEGG R06516, MetaCyc RXN3DJ-11230, Rhea 33507, ModelSEED rxn31869, VMH r0786
MetaNetX MNXR198560
